Ubiquinone biosynthesis
Bacteria and Archaea, COG database 2024

Orthologous groups:
- UbiD: 3-polyprenyl-4-hydroxybenzoate decarboxylase (COG0043; category coenzyme transport and metabolism; PMID 28057757; PDB 2IDB)
- UbiX: Flavin prenyltransferase UbiX (COG0163; category coenzyme transport and metabolism; PMID 28754323, 26083743; PDB 1SBZ)
- UbiA: 4-hydroxybenzoate polyprenyltransferase (COG0382; category coenzyme transport and metabolism; PMID 28830929; PDB 4OD4)
- UbiH: 2-polyprenyl-6-methoxyphenol hydroxylase and related FAD-dependent oxidoreductases (COG0654; category coenzyme transport and metabolism, energy production and conversion; PDB 1BF3)
- AarF: Predicted protein kinase regulating ubiquinone biosynthesis, AarF/ABC1/UbiB family (COG0661; category coenzyme transport and metabolism, signal transduction mechanisms; PDB 4PED)
- UbiG: 2-polyprenyl-3-methyl-5-hydroxy-6-metoxy-1,4-benzoquinol methylase (COG2227; category coenzyme transport and metabolism; PDB 1BHJ)
- Coq7: Demethoxyubiquinone hydroxylase, CLK1/Coq7/Cat5 family (ubiquinone biosynthesis) (COG2941; category coenzyme transport and metabolism)
- UbiC: 4-hydroxybenzoate synthetase (chorismate-pyruvate lyase) (COG3161; category coenzyme transport and metabolism; PDB 1FW9)
- COQ4: Ubiquinone biosynthesis protein Coq4 (COG5031; category coenzyme transport and metabolism)
